Glyoxylate cycle in Gillisella ampelina (strain ATCC BAA-846 / DSM 112012 / S4) (Agrobacterium vitis)

Class: Carbohydrate metabolism

Sub-pathway: (S)-malate from isocitrate
Step 2 of 2: Malate synthase G, gene glcB (Avi_0057), UniProt B9JXY6, EC 2.3.3.9
  glyoxylate + acetyl-CoA + H2O = (S)-malate + CoA + H(+) [RHEA:18181]
  Cofactors: Mg(2+)
  Location: Cytoplasm
  Evidence for the pathway: by sequence model
